Reaction: O2 + Portulacaxanthin II = Dopaxanthin quinone + H2O
Mass and charge balanced.
Compounds:
- O2 (MNXM735438; chebi:15379), O2, charge 0, SMILES O=O
- Portulacaxanthin II (MNXM739078; chebi:8341), C18H18N2O7, charge 0, SMILES O=C(O)C1=C/C(=C/C=N\[C@@H](CC2=CC=C(O)C=C2)C(=O)O)C[C@@H](C(=O)O)N1
- Dopaxanthin quinone (MNXM737503; chebi:81318), C18H16N2O8, charge 0, SMILES O=C(O)C1=C/C(=C/C=N\[C@@H](CC2=CC(=O)C(=O)C=C2)C(=O)O)C[C@@H](C(=O)O)N1
- H2O (WATER; mnx:WATER), H2O, charge 0, SMILES [H]O[H]

The same reaction in each source database:
- ModelSEED: O2 + Portulacaxanthin II = H2O + Dopaxanthin quinone

Names: portulacaxanthin-II,dopaxanthin:oxygen oxidoreductase; R08826
EC numbers: 1.14.18.-
Source identifiers: ModelSEED rxn14330
MetaNetX MNXR137910
